Pathway figure: Overexpression of miR-454-3p leads to the inhibition of STAT3 and ATG12, which are involved in molecular pathways promoting Chondrosarcoma cell proliferation and evasion of apoptotic and autophagic mechanisms
Paper: The Double Life of microRNAs in Bone Sarcomas: Oncogenic Drivers and Tumor Suppressors. Stefano Zoroddu, et al. Int J Mol Sci. 2025 May;26(10). PMC12112630, F17
Candidate Homo sapiens genes, from OCR of the figure and alias matching: ATG12, ATG10, ATG7, ATG5, STAT3

Caption: The overexpression of miR-454-3p leads to the inhibition of STAT3 and ATG12, which are involved in molecular pathways promoting Chondrosarcoma cell proliferation and evasion of apoptotic and autophagic mechanisms. By suppressing these pathways, miR-454-3p highlights its potential role in developing a therapeutic strategy aimed at Chondrosarcoma regression
